Pathway figure: RIG-I Like Receptors and Their Signaling Crosstalk in the Regulation of Antiviral Immunity
Paper: RIG-I Like Receptors and Their Signaling Crosstalk in the Regulation of Antiviral Immunity. Hilario J Ramos, et al. Curr Opin Virol. 2011 Sep;1(3):167-176. PMC3177754, F1
Automatic matches of the figure's words to Homo sapiens gene names (unchecked): MAVS, IFIH1

Caption: Interactions between viruses and RIG-I and MDA5 are delineated by arrows. Red arrows depict known requirements for RIG-I in sensing viruses while blue arrows denote known requirements for MDA5. Of note, members of the Flaviviridae and Reoviridae can trigger both MDA5 and RIG-I activation. The RNA Polymerase III pathway for generation of RIG-I ligands and the DNA viruses and bacteria, Legionella, known to activate this pathway are also shown.
